The bile acid/FXR pathway by lncRNAs
Long noncoding RNAs-a new dimension in the molecular architecture of the bile acid/FXR pathway. Yonghe Ma, et al. Mol Cell Endocrinol. ;525:111191-111191. PMC8437140, F1

An FXR axis can respond to changes in BA pool size or the ratio of different BAs and modulate the expression levels of Cyp7a1 and Cyp8b1 via SHP activation. Three lncRNAs have been defined as key regulators of this pathway: a. Increased MEG3 expression under disease conditions leads to the degradation of SHP, thus upregulating Cyp7a1/Cyp8b1, which serves as a driving force to liver fibrosis or cirrhosis (green lines). b. By repressing the expression of Cyp7a1 and bile acid synthesis, lncHC prevents cholesterol catabolism and aggravates intracellular cholesterol accumulation (orange line). c. The depletion of liver-enriched lncLSTR antagonizes the expression of Cyp8b1 and engenders an increased ratio of MCA/CA. The altered bile acids activate FXR to increase Apoc2 levels, resulting in enhanced TG clearance in mice (blue line).

Candidate Homo sapiens genes, from OCR of the figure and alias matching: APOC2, MEG3, TG, CYP7A1, CYP8B1
